4-(3-pyridyl)-4-oxo-N-methylbutyramide (cpd24402) in ModelSEED biochemistry

formula C10H12N2O2, charge 0, mass 192.0; SMILES CNC(=O)CCC(=O)c1cccnc1; InChIKey WOOSCPWOYYLIHS-UHFFFAOYSA-N

Synonyms: 4-oxo-4-(3-pyridyl)-N-methylbutanamide; gamma-(3-pyridyl)-gamma-oxo-N-methylbutyramide

MetaCyc CPD-3191

Formed in:
- 5'-hydroxycotinine => 4-(3-pyridyl)-4-oxo-N-methylbutyramide (rxn26820)
Consumed in:
- 4-(3-pyridyl)-4-oxo-N-methylbutyramide => 3-Succinoylpyridine (rxn26821)